Operon: yfaATSQP
Species: Escherichia coli K-12 MG1655
Database: RegulonDB 14.5
Location: 2327367-2336644, reverse strand
Promoter sequences: the transcription start is the capital letter

Genes in order:
1. yfaA (b2230): DUF2138 domain-containing protein YfaA
2. yfaT (b2229): DUF1175 domain-containing protein YfaT
3. yfaS (b4500): putative macroglobulin family protein, N-terminal fragment
4. yfaQ (b2226): tandem DUF2300 domain-containing protein YfaQ
5. yfaP (b2225): DUF2135 domain-containing protein YfaP

Transcription units:
- yfaA, yfaT, yfaS, yfaQ, yfaP. Weak evidence.
